# HESX1 (HESX homeobox 1)

Organism: Homo sapiens
Source: CollecTRI
Content: signed transcription factor to target gene interactions collected from curated and text-mined resources

Repressed targets (2):
- POU1F1 (POU class 1 homeobox 1): ExTRI, GEREDB; PMID 17445765
- CGA (glycoprotein hormones, alpha polypeptide): ExTRI, NTNU curated; PMID 12063185

Targets with no sign in the literature, counted as activated by default (29):
- CALM1 (calmodulin 1): ExTRI; PMID 10935538
- CAMK2A (calcium/calmodulin dependent protein kinase II alpha): ExTRI; PMID 10935538
- CYP26A1 (cytochrome P450 family 26 subfamily A member 1): ExTRI; PMID 20463883
- DHX9 (DExH-box helicase 9): ExTRI; PMID 15972800
- ESR1 (estrogen receptor 1): ExTRI; PMID 9702189
- FSHB (follicle stimulating hormone subunit beta): ExTRI; PMID 17445765
- GNRH1 (gonadotropin releasing hormone 1): ExTRI; PMID 19965921
- HBA2 (hemoglobin subunit alpha 2): ExTRI; PMID 19282832
- HESX1 (HESX homeobox 1): ExTRI; PMID 17445765
- KRAS (KRas proto-oncogene, GTPase): ExTRI; PMID 10664445
- LHB (luteinizing hormone subunit beta): ExTRI; PMID 12063185
- MAPK1 (mitogen-activated protein kinase 1): ExTRI; PMID 8589450
- MMP2 (matrix metallopeptidase 2): ExTRI; PMID 14978031
- MYH6 (myosin heavy chain 6): ExTRI; PMID 20167925
- MYH7 (myosin heavy chain 7): ExTRI; PMID 21606195, 9892597
- MYL2 (myosin light chain 2): ExTRI; PMID 8589450
- MYOCD (myocardin): ExTRI; PMID 21385583
- NCOR1 (nuclear receptor corepressor 1): ExTRI; PMID 9702189
- NLRP3 (NLR family pyrin domain containing 3): ExTRI; PMID 2145724
- NPPA (natriuretic peptide A): ExTRI; PMID 11847222, 12023302, 15081310, 16166646, 16909307, 19799869, 20874724, 9295358
- NPPB (natriuretic peptide B): ExTRI; PMID 15081310, 17174323, 7929338
- PKN1 (protein kinase N1): ExTRI; PMID 10843871
- PROP1 (PROP paired-like homeobox 1): ExTRI; PMID 17445765
- RCAN1 (regulator of calcineurin 1): ExTRI; PMID 21606195
- RHO (rhodopsin): ExTRI; PMID 10843871
- RLF (RLF zinc finger): ExTRI; PMID 11847222
- SAP30 (Sin3A associated protein 30): ExTRI; PMID 9702189
- SFTPC (surfactant protein C): ExTRI; PMID 18022932
- TLE1 (TLE family member 1, transcriptional corepressor): ExTRI; PMID 20181723
